Increase, Mitochondrial dysfunction leads to Inhibition, Nuclear factor kappa B (NF-kB)
Key event relationship 3165, AOP-Wiki
Upstream event: Increase, Mitochondrial dysfunction
Downstream event: Inhibition, Nuclear factor kappa B (NF-kB)

Part of:
- Kidney failure induced by inhibition of mitochondrial electron transfer chain through apoptosis, inflammation and oxidative stress pathways (AOP 447)